A KEGG ortholog group

## Pathways
* Virion - Orthopoxvirus (map03268)

## Functional classification
* KEGG Orthology (KO) > Brite Hierarchies > Viral protein families > Viral proteins
* KEGG Orthology (KO) > Brite Hierarchies > Viral protein families > Viral fusion proteins
* Viral proteins > dsDNA viruses > Poxviridae
* Viral fusion proteins > Unclassified viral fusion proteins > Poxviridae

This ortholog is Orthopoxvirus protein L5.
KEGG ortholog K24608
Symbol: L5R

## References
* Plucienniczak A et al. Nucleotide sequence of a cluster of early and late genes in a conserved segment of the vaccinia virus genome. Nucleic Acids Res 13:985-98 (1985) PMID:2987815
* Townsley AC et al. The product of the vaccinia virus L5R gene is a fourth membrane protein encoded by all poxviruses that is required for cell entry and cell-cell fusion. J Virol 79:10988-98 (2005) doi:10.1128/JVI.79.17.10988-10998.2005
